Glycan: Mycothione
KEGG glycan G11175
Also called: (GlcN)2 (acyl)2 (myo-Ino)2

## Properties
- Composition: (GlcN)2 (acyl)2 (myo-Ino)2

## Comment
- acyl:Acetyl-L-cystein linked with amidebond
- acyl-acyl:disulfide bond
- Same as: C11502

## References
- Vogt RN et al. The metabolism of nitrosothiols in the Mycobacteria: identification and characterization of S-nitrosomycothiol reductase. Biochem J 374:657-66 (2003) PMID:12809551
